Caption: Glucose signals could take several possible routes, namely Snf3/Rgt2 and Mig1/Hxk2 pathways. Binding of glucose to the transmembrane proteins Snf3/Rgt2 inactivates the Rgt1 repressor function, leading to expression of several genes (HXTs, MIG2 and HXK2). Rgt1 is the main downstream repressor of the Snf3/Rgt2 pathway controlling expression in the absence of glucose of several targets genes. Two of the targets, Hxk2 and Mig2, are directly involved, together with Mig1, in glucose signalling through the Mig1/Hxk2 pathway. Genes are depicted by rectangles, proteins by ovals and shaded proteins are discussed in the present work.
Paper: Rgt1, a glucose sensing transcription factor, is required for transcriptional repression of the HXK2 gene in Saccharomyces cerevisiae. Aaron Palomino, et al. Biochem J. 2005 Jun 1;388(Pt 2):697-703. PMC1138978, F5
Pathway figure: Rgt1, a glucose sensing transcription factor, is required for transcriptional repression of the HXK2 gene in Saccharomyces cerevisiae
